Curated chemical-gene interactions, Comparative Toxicogenomics Database
Organism: organism not stated

Interactions in context:
- the compound inhibits the reaction [[dinitrophenyl-bovine serum albumin co-treated with IL33 protein] results in increased expression of IL13 mRNA] (PMID 27380527)
- the compound inhibits the reaction [[dinitrophenyl-bovine serum albumin co-treated with IL33 protein] results in increased secretion of IL13 protein] (PMID 27380527)

Effects on cell and tissue processes:
- the compound inhibits the reaction [[dinitrophenyl-bovine serum albumin co-treated with IL33 protein] results in increased positive regulation of mast cell degranulation], in Bone Marrow Cells, Mast Cells, Cells, Cultured (PMID 27380527)

Compound: tranilast (MeSH C012293)
